Drug group: Ranitidine
KEGG drug group DG00018

[Class]
* Gastrointestinal agent
* DG01975  Agents for peptic ulcer
* DG01481  Histamine receptor H2 antagonist
* Metabolizing enzyme inhibitor
* DG01645  CYP2D6 inhibitor
* DG02852  CYP3A/CYP3A4 inhibitor
* Transporter substrate
* DG02854  SLC22A2 substrate
* Transporter inhibitor
* DG02863  SLC22A2 inhibitor

[Members]
* D00422  Ranitidine (USAN/INN)
* D00673  Ranitidine hydrochloride (JP18/USP)  <US>
* D05699  Ranitidine bismuth citrate (USAN)

[Comment]
* ATC code: A02BA02
